Succinyl-CoA + Dihydro-lipoamide = CoA + S-Succinyl-dihydro-lipoamide ( Citrate cycle )

Organism: Homo sapiens
Source: INOH (Pathway Commons 12) MI0022074

Steps:

Reaction 1: Transference
CoA + S-Succinyl-dihydro-lipoamide <=> Succinyl-CoA + Dihydro-lipoamide
Location: cell
Catalyst: DLST
Where:
  CoA = coenzyme A
  S-Succinyl-dihydro-lipoamide = S(8)-succinyldihydrolipoamide
Follows, from another pathway: NAD+ + Dihydro-lipoamide = NADH + Lipoamide ( Citrate cycle ); CoA + GTP + Succinic acid = Succinyl-CoA + GDP + Orthophosphate ( Citrate cycle ); CoA + ATP + Succinic acid = Succinyl-CoA + ADP + Orthophosphate ( Citrate cycle ); 2-oxoglutarate + [dihydrolipoyllysine-residue succinyltransferase] lipoyllysine = [dihydrolipoyllysine-residue succinyltransferase] S-succinyldihydrolipoyllysine + CO2 ( Citrate cycle )

Genes (1): DLST